Trinitrotoluene
Daphnia magna, Comparative Toxicogenomics Database, MeSH D014303

Trinitrotoluene results in increased expression of mRNA:
- CBR1 (PMID 34801537)
